Representative contributions of ion channels to glioma cell proliferation
Ion Channels and Their Role in the Pathophysiology of Gliomas. Takeshi Takayasu, et al. Mol Cancer Ther. ;19(10):1959-1969. PMC7577395, F2

Representative contributions of ion channels to glioma cell proliferation. TRPM7 may activate proliferation through the Notch, PI3K/mTOR, and MAPK pathways. The nuclear localization sequence (NLS) on hEAG/hERG causes perinuclear localization of these channels and activates the MAPK pathway. Increased hEAG/hERG expression and VGCC activity results in an increased influx of Ca2+ ions which causes increased cell cycle transition and cell proliferation through calmodulin activation. ANO1 overexpression activates NF-κB. Interestingly, Kv2.1 overexpression increases autophagy through phosphorylated ERK1/2, which results in increased apoptosis and attenuates proliferation. *; Postulated mechanism.

Text mining of the figure suggests these Homo sapiens genes: TRPM7, ANO1, MTOR
